Genome-scale metabolic model of Staphylococcus epidermidis ATCC 12228 (BioModels MODEL2012220002): sep02024
Organism: Staphylococcus epidermidis ATCC 12228
11 reactions and 20 genes.

1. Tripeptide (LalaDgluMdap) transport via ABC system (periplasm) (3PEPTabcpp)
   ATP [cytosol] + H2O [cytosol] + L-alanine-D-glutamate-meso-2,6-diaminoheptanedioate [periplasm] => L-alanine-D-glutamate-meso-2,6-diaminoheptanedioate [cytosol] + ADP [cytosol] + H+ [cytosol] + Phosphate [cytosol]
   Genes: NP_763764.1 and NP_764235.1 and NP_764238.1

2. Tetrapeptide (LalaDgluMdapDala) transport via ABC system (periplasm) (4PEPTabcpp)
   ATP [cytosol] + H2O [cytosol] + L-alanine-D-glutamate-meso-2,6-diaminoheptanedioate-D-alanine [periplasm] => L-alanine-D-glutamate-meso-2,6-diaminoheptanedioate-D-alanine [cytosol] + ADP [cytosol] + H+ [cytosol] + Phosphate [cytosol]
   Genes: NP_763764.1 and NP_764235.1 and NP_764238.1

3. D-alanyl-D-alanine (DalaDala) transport via ABC system (periplasm) (ALAALAabcpp)
   ATP [cytosol] + H2O [cytosol] + D-Alanyl-D-alanine [periplasm] => ADP [cytosol] + D-Alanyl-D-alanine [cytosol] + H+ [cytosol] + Phosphate [cytosol]
   Genes: NP_764615.1 or NP_764618.1 or (NP_763764.1 and NP_763765.1) or (NP_764615.1 and NP_764618.1) or (NP_763764.1 and NP_764615.1 and NP_764618.1)

4. Anthranilate synthase (ANS), EC 4.1.3.27
   Chorismate + L-Glutamine => Anthranilate + L-Glutamate + H+ + Pyruvate  (cytosol)
   Genes: (NP_764043.1 and NP_764603.1) or (NP_764603.1 and NP_764604.1)

5. Diaminohydroxyphosphoribosylaminopyrimidine deaminase (DHPPDA)
   H+ + H2O + 2 5 Diamino 6 hydroxy 4 5 phosphoribosylamino pyrimidine => 5-Amino-6-(5'-phosphoribosylamino)uracil + Ammonium  (cytosol)
   Genes: NP_764996.1

6. Dipeptide transport via ABC system  cgly (DIPEPabc15)
   ATP [cytosol] + H2O [cytosol] + Cys-Gly [extracellular space] => ADP [cytosol] + Cys-Gly [cytosol] + H+ [cytosol] + Phosphate [cytosol]
   Genes: NP_764235.1 and NP_764236.1 and NP_764237.1 and NP_764239.1

7. Reduced glutathione via ABC system (periplasm) (GTHRDabcpp)
   ATP [cytosol] + H2O [cytosol] + Reduced glutathione [periplasm] => ADP [cytosol] + Reduced glutathione [cytosol] + H+ [cytosol] + Phosphate [cytosol]
   Genes: NP_764238.1 and NP_764618.1

8. Nickel transport via ABC system (NIabc), EC 3.6.3.24
   ATP [cytosol] + H2O [cytosol] + Nickel [extracellular space] => ADP [cytosol] + H+ [cytosol] + Nickel [cytosol] + Phosphate [cytosol]
   Genes: NP_765810.1 or (NP_765536.1 and NP_765742.1) or (NP_763765.1 and NP_764617.1 and NP_764618.1)

9. S-ribosylhomocysteine cleavage enzyme (RHCCE), EC 4.4.1.21
   S-Ribosyl-L-homocysteine => 4,5-dihydroxy-2,3-pentanedione + L-Homocysteine  (cytosol)
   Genes: NP_765287.1

10. Tagatose-bisphosphate aldolase (TGBPA), EC 4.1.2.40
   D-Tagatose 1,6-biphosphate <=> Dihydroxyacetone phosphate + Glyceraldehyde 3-phosphate  (cytosol)
   Genes: NP_765339.1

11. D-xylose transport via ABC system (XYLabc)
   ATP [cytosol] + H2O [cytosol] + D-Xylose [extracellular space] => ADP [cytosol] + H+ [cytosol] + Phosphate [cytosol] + D-Xylose [cytosol]
   Genes: NP_765203.1 or (NP_763764.1 and NP_764238.1)